6-thioxanthine
Homo sapiens, Comparative Toxicogenomics Database, MeSH C054700

Interactions in context:
- [MOCOS gene SNP results in decreased oxidation of Mercaptopurine] which results in decreased chemical synthesis of 6-thioxanthine (PMID 29935280)
